NTF3 (neurotrophin 3)
Signalling relations curated in SPIKE. Organism: Homo sapiens.

- Member of: NGFs (family)
- Upstream: POU4F3 activates (+) NTF3 by transcription regulation [Clough 2004, PMID 15465029]
- Interacts with: BDNF (Y2H) [PMID 7703225, 17145710]